Protein: Psmb4 (proteasome (prosome, macropain) subunit, beta type 4)
Species: Mus musculus
Database: PhosphoSitePlus regulatory sites
Protein type: Cell cycle regulation; Cytoskeletal; EC 3.4.25.1; Protease; Proteasome complex
UniProt: P99026

Modified sites with a known effect (1):
- K201 acetylation: LLREVLEkQPVLSQT | domain Proteasome | function: protein degradation | PMID 24037710
